Reaction: ATP + Coenzyme A + 4-Oxo-5S-(2Z)-2-penten-1-yl-2-cyclopentene-1-hexanoic acid <-> Diphosphate + AMP + 4-Oxo-5S-(2Z)-2-penten-1-yl-2-cyclopentene-1-hexanoyl-CoA (SABIO-RK)

Arabidopsis thaliana: Acid--thiol ligases (EC 6.2.1), 4CLL5 (Q84P21). Source: Jasmonates meet fatty acids: functional analysis of a new acyl-coenzyme A synthetase family from Arabidopsis thaliana (PMID 18267944).
  - Coenzyme A + ATP + 4-Oxo-5S-(2Z)-2-penten-1-yl-2-cyclopentene-1-hexanoic acid => Diphosphate + 4-Oxo-5S-(2Z)-2-penten-1-yl-2-cyclopentene-1-hexanoyl-CoA + AMP; rate law Michaelis-Menten; recombinant; pH 7.5; concentration(4-Oxo-5S-(2Z)-2-penten-1-yl-2-cyclopentene-1-hexanoic acid) 4e-06 to 0.0016 M, concentration(Coenzyme A) 0.0005 M, concentration(ATP) 0.005 M, kcat 1.78 ± 0.6 s^-1, kcat/Km(4-Oxo-5S-(2Z)-2-penten-1-yl-2-cyclopentene-1-hexanoic acid) 2.34e+04 M^-1 s^-1, concentration(unknown compound) 0.002 to 0.008 mg/ml, Km(4-Oxo-5S-(2Z)-2-penten-1-yl-2-cyclopentene-1-hexanoic acid) 7.6e-05 ± 1.7e-05 M